hypotaurine
Homo sapiens, Comparative Toxicogenomics Database, MeSH C003949

Effects on cell and tissue processes:
- [Cantharidin affects regulation of cellular metabolic process] which results in decreased abundance of hypotaurine, in Hepatocytes, Cell Line (PMID 32726682)
- [Zoledronic Acid affects regulation of cellular metabolic process] which results in decreased abundance of hypotaurine, in Kidney Tubules, Proximal, Epithelial Cells, Cell Line (PMID 28871336)
- [malaoxon results in increased taurine metabolic process] which affects the metabolism of hypotaurine, in Hep G2 Cells (PMID 30673264)
- [Malathion results in increased taurine metabolic process] which affects the metabolism of hypotaurine, in Hep G2 Cells (PMID 30673264)
- [[Melatonin co-treated with ortho-topolin riboside] affects taurine metabolic process] which results in decreased abundance of hypotaurine, in A549 Cells (PMID 38325522)
- [[Melatonin co-treated with ortho-topolin riboside] affects taurine metabolic process] which results in increased abundance of hypotaurine, in Lung, Cell Line, Tumor (PMID 38325522)
- [ortho-topolin riboside affects taurine metabolic process] which results in increased abundance of hypotaurine, in Lung, Cell Line, Tumor (PMID 38325522)
